A KEGG ortholog group

Functional classification:
KEGG Orthology (KO) > Brite Hierarchies > Protein families: genetic information processing > Transcription factors
Transcription factors > Eukaryotic type > beta-Scaffold factors with minor groove contacts > MADS-box regulators of differentiation, Homeotic genes

The ortholog described above: MADS-box transcription factor, plant
KEGG ortholog K09264
Symbol: MADS

Genes in model organisms:
Arabidopsis thaliana (thale cress): CAL, AP1, AGL44, AGL17, SHP2, AGL6, AP3, AGL16, SHP1, AGL13, STK, AG, AGL21, SEP1, PI, AGL8
Oryza sativa japonica (Japanese rice): 107276913, MADS21, MADS, MADS27, MADS6, AGL10, MADS17, MADS58, MADS4, AP3, FDRMADS3, FDRMADS7, MADS23, MADS20, MADS3

References:
Zhang H and Forde BG. An Arabidopsis MADS box gene that controls nutrient-induced changes in root architecture. Science 279:407-9 (1998) PMID:9430595
Jia H et al. Characterization and transcriptional profiles of two rice MADS-box genes. Plant Sci 155:115-122 (2000) doi:10.1016/s0168-9452(00)00191-6
